SynGO synapse annotation of Rpl5
GO-CAM causal activity model. Organism: Mus musculus.
Rationale: 18/5/2018 Pim rule: NAS_CPLX_1 rationale: Ribosomes are present in the axonal compartment (Fig.1, RL22 used as marker protein using the RiboTag mouse line; electron and fluorescence microscopy) and protein translation is shown to occur in this compartment (PMID:27321671). RL5 is a generally accepted constituent of the ribosome. No functions of RL5 are known independent from the ribosomal complex. Inference to term "translation (GO:0006412)" occurs_in "presynapse (GO:0098793)" is trivial. C_ref CC: SynGO ID #1681 ("presynaptic ribosome") P_inf CC: SynGO ID #606 P_inf CC additional: - Bayes et al.(2012), PMID:23071613, TableS1, prep:psd - Distler et al.(2014), PMID:25211037, Table S1, prep:synapse - Collins et al.(2006), PMID:16635246, consensus, prep:psd Complex membership: RL5 protein is a fixed member of the 60S ribosomal subunit complex. - Shown in crystal structure (PMID:28138070, see Fig.1, name: ul18) - GO annotations to "structural constituent of ribosome (GO:0003735)" (ISO and IEA). Experimental description: Here we present a large-scale proteomic analysis of the postsynaptic proteome (PSP) of mouse brain. p.17
Gene products: Rpl5

Annotated activities:
1. activity of Rpl5 [author statement without traceable support: PMID 16635246]
   part of: translation at presynapse [PMID 16635246]